MNXR159978: O-antigen group O:47 polymerase yielding a long O antigen chain length (25 repeat units)

Reaction: Periplasmic O antigen group O:47 polysaccharide with a long chain length (25 repeat units) (MNXM1092352) + 24 undecaprenyl diphosphate (MNXM1364680) = 25 Periplasmic O antigen group O:47 repeat unit on undecaprenyl diphosphate carrier (MNXM1094368)
Not balanced or not checked.

The same reaction in each source database:
- BiGG OA47PL (O-antigen group O:47 polymerase yielding a long O antigen chain length (25 repeat units)): 24 Undecaprenyl diphosphate + Periplasmic O antigen group O:47 polysaccharide with a long chain length (25 repeat units) = 25 Periplasmic O antigen group O:47 repeat unit on undecaprenyl diphosphate carrier
